Type: protein
Organism: Homo sapiens

Targets:
1. [this protein] up-regulates Cell_growth (phenotype) (indirect). PMID 11426647
2. [this protein] up-regulates Epithelial-mesenchymal_transition (phenotype) (indirect). PMID 26738736
3. [this protein] up-regulates Fibrosis (phenotype) (indirect). PMID 30029643
4. [this protein] up-regulates M2_polarization (phenotype) (indirect). PMID 10347215
5. [this protein] increases the expression of MYC (indirect). PMID 21408055
6. [this protein] up-regulates PDAC-associated neural remodeling (PANR) (phenotype) (indirect). PMID 29269518
7. [this protein] up-regulates Proliferation (phenotype) (indirect). PMID 25194572, PMID 30029643, PMID 18177723
8. [this protein] up-regulates RORC (indirect). PMID 18454151
9. [this protein] up-regulates T_cell_activation (phenotype) (indirect). PMID 32454942
10. [this protein] down-regulates FOXP3 (indirect). PMID 18156621
11. [this protein] is a component of SMAD2/[this protein]/EP300 (complex). PMID 26194464
12. [this protein] is a component of SP1/[this protein] (complex). PMID 19723038
13. [this protein] is a component of STAT1/[this protein] (complex). PMID 15284024
14. [this protein] increases the expression of BIRC5 by transcriptional regulation (indirect). PMID 26512963
15. [this protein] increases the expression of CASP3 by transcriptional regulation (indirect). PMID 25787076
16. [this protein] increases the expression of CCND1 by transcriptional regulation (indirect). PMID 16510571, PMID 18177723
17. [this protein] increases the expression of CD274 by transcriptional regulation. PMID 27141364
18. [this protein] increases the expression of CD46 by transcriptional regulation (indirect). PMID 17699108
19. [this protein] increases the expression of CEBPD by transcriptional regulation (indirect). PMID 25787076, PMID 24011072
20. [this protein] increases the expression of FBXO32 by transcriptional regulation (indirect). PMID 22669242
21. [this protein] increases the expression of GAP43 by transcriptional regulation. PMID 26865625
22. [this protein] increases the expression of HAMP by transcriptional regulation (indirect). PMID 18671304
23. [this protein] increases the expression of HGF by transcriptional regulation. PMID 11278729
24. [this protein] increases the expression of HSPA1A by transcriptional regulation (indirect). PMID 19754877
25. [this protein] increases the expression of HSPA1B by transcriptional regulation (indirect). PMID 19754877
26. [this protein] up-regulates IL10 by transcriptional regulation (indirect). PMID 28713870, PMID 22378047
27. [this protein] increases the expression of IL1RN by transcriptional regulation (indirect). PMID 20032313
28. [this protein] increases the expression of KRT17 by transcriptional regulation (indirect). PMID 21796151
29. [this protein] increases the expression of MYOD1 by transcriptional regulation (indirect). PMID 25194572
30. [this protein] increases the expression of PLK1 by transcriptional regulation. PMID 22108192
31. [this protein] increases the expression of POMC by transcriptional regulation. PMID 19049975
32. [this protein] increases the expression of S100A9 by transcriptional regulation (indirect). PMID 18809714
33. [this protein] increases the expression of SALL4 by transcriptional regulation (indirect). PMID 19151334
34. [this protein] increases the expression of SOCS3 by transcriptional regulation. PMID 12565872, PMID 11159537
35. [this protein] increases the expression of STAT1 by transcriptional regulation. PMID 22693070
36. [this protein] up-regulates TGFB1 by transcriptional regulation (indirect). PMID 22378047
37. [this protein] increases the expression of VEGFA by transcriptional regulation. PMID 12545153

Regulator: STAT3
Identifier: P40763
Protein name: Signal transducer and activator of transcription 3